# NFATC1
Organism: Homo sapiens
Identifier: O95644
Protein name: Nuclear factor of activated T-cells, cytoplasmic 1

Regulation collected from pathway and interaction resources:
1. MAPK14 (Mitogen-activated protein kinase 14) inhibits NFATC1 [ACSN, CA1, Cui2007, HPRD, NetPath, PhosphoPoint, PhosphoSite, SIGNOR, Wang, iPTMnet; PMID 10747897, 11274345, 12697810, 12944472, 15649893, 16648474, 17255949, 20516082, 10788511, 11997522, 15304486, 10652349]
2. PPP3CA (Protein phosphatase 3 catalytic subunit alpha) activates NFATC1 [DIP, ELM, HINT, IntAct, KEGG, KEGG-MEDICUS, LMPID, SIGNOR, Wang; PMID 23468591, 24954618, 10860980, 16407284, 17502104, 19285944, 27974827, 33961781, 14722106, 15276472, 21880741, 23015147]
3. PPP3R1 (Calcineurin subunit B type 1) activates NFATC1 [CA1, ELM, HINT, HPRD, KEGG-MEDICUS, SPIKE; PMID 15364589, 8631904, 10860980, 16407284, 19285944, 27974827, 33961781, 16473827]
4. UBE2I (SUMO-conjugating enzyme UBC9) acts on NFATC1 [ACSN, Lit-BM-17; PMID 12820959, 15117942, 15340381, 15668399, 16307918, 18997815, 19218564, 20711444]
5. CSNK1A1 (Casein kinase I isoform alpha) activates NFATC1 [ACSN, Cui2007, Wang; PMID 11980723, 15121840, 16511445, 21233202, 7641885]
6. CSNK1G1 (Casein kinase I isoform gamma-1) inhibits NFATC1 [ACSN, CA1, Cui2007, Wang; PMID 11980723, 15121840, 16511445, 21233202, 7641885]
7. DYRK1A (Dual specificity tyrosine-phosphorylation-regulated kinase 1A) activates NFATC1 [ACSN, PhosphoSite, REACH, SIGNOR; PMID 11980723, 16511445, 19685005, 28235034]
8. MAPK10 (Mitogen-activated protein kinase 10) inhibits (majority of sources) or activates NFATC1 [ACSN, Cui2007, PhosphoSite, SIGNOR, Wang, iPTMnet; PMID 10978313, 11274345, 16648474, 10652349]
9. GSK3B (Glycogen synthase kinase-3 beta) inhibits NFATC1 [KEGG, NCI-PID, SIGNOR, Wang; PMID 12351631, 9072970, 18675800]
10. MAPK8 (Mitogen-activated protein kinase 8) inhibits (majority of sources) or activates NFATC1 [ACSN, Cui2007, KEGG, PhosphoSite, Wang, iPTMnet; PMID 10978313, 11274345, 16648474]
11. MAPK9 (Mitogen-activated protein kinase 9) activates NFATC1 [ACSN, Cui2007, Wang; PMID 10978313, 11274345, 16648474]
12. PIM1 (Serine/threonine-protein kinase pim-1) activates NFATC1 [HPRD, PhosphoPoint, PhosphoSite, SIGNOR, Wang; PMID 11823475, 28235034, 31730483]
13. PRKACA (cAMP-dependent protein kinase catalytic subunit alpha) inhibits NFATC1 [ACSN, CA1, Cui2007, HPRD, KEGG, NCI-PID, PhosphoSite, SIGNOR, Wang, iPTMnet, phosphoELM; PMID 10611249, 12351631, 9072970]
14. CALM1 (Calmodulin-1) activates NFATC1 [NCI-PID, Wang; PMID 12021260, 12351631]
15. CALM2 (Calmodulin-2) activates NFATC1 [NCI-PID, Wang; PMID 12021260, 12351631]
16. CALM3 (Calmodulin-3) activates NFATC1 [NCI-PID, Wang; PMID 12021260, 12351631]
17. DAPP1 (Dual adapter for phosphotyrosine and 3-phosphotyrosine and 3-phosphoinositide) inhibits NFATC1 [NCI-PID, Wang; PMID 10770799, 11080163]
18. IKBKE (Inhibitor of nuclear factor kappa-B kinase subunit epsilon) activates NFATC1 [PhosphoSite, REACH, SIGNOR, Sparser; PMID 27346349, 31730483]
19. JAK3 (Tyrosine-protein kinase JAK3) activates NFATC1 [PhosphoSite, SIGNOR, iPTMnet; PMID 23263556, 24465763]
20. PPP3CA+PPP3R1 complex activates NFATC1 [KEGG-MEDICUS, SIGNOR; PMID 14722106, 21880741]
21. PPP3CC (Serine/threonine-protein phosphatase 2B catalytic subunit gamma isoform) activates NFATC1 [KEGG-MEDICUS, SIGNOR, Wang; PMID 11062529, 18676376]
22. PRKCA (Protein kinase C alpha type) inhibits NFATC1 [HPRD, PhosphoPoint, PhosphoSite, SIGNOR, iPTMnet, phosphoELM; PMID 12351631, 9072970]
23. VAV2 (Guanine nucleotide exchange factor VAV2) activates NFATC1 [NCI-PID, Wang; PMID 10770799, 11080163]
24. CSNK2A1 (Casein kinase II subunit alpha) activates NFATC1 [NCI-PID, Wang; PMID 10652349]
25. FOS+JUN complex activates NFATC1 [SIGNOR; PMID 15928679]
26. GSK3A (Glycogen synthase kinase-3 alpha) inhibits NFATC1 [CA1, Cui2007, Wang; PMID 11063740]
27. MAPK3 (Mitogen-activated protein kinase 3) inhibits NFATC1 [PhosphoSite, SIGNOR, iPTMnet; PMID 10652349]
28. MYC (Myc proto-oncogene protein) inhibits NFATC1 [SPIKE; PMID 17093053]
29. NFATC2 (Nuclear factor of activated T-cells, cytoplasmic 2) activates NFATC1 [NetPath, Wang; PMID 19915002]
30. PIM2 (Serine/threonine-protein kinase pim-2) activates NFATC1 [SIGNOR; PMID 31730483]
31. PIM3 (Serine/threonine-protein kinase pim-3) activates NFATC1 [SIGNOR; PMID 31730483]
32. PPP3CB (Serine/threonine-protein phosphatase 2B catalytic subunit beta isoform) activates NFATC1 [KEGG-MEDICUS, SIGNOR, Wang; PMID 11062529]
33. PRKACB (cAMP-dependent protein kinase catalytic subunit beta) inhibits NFATC1 [ACSN, Cui2007, Wang; PMID 10611249]
34. PRKCZ (Protein kinase C zeta type) activates NFATC1 [NCI-PID, Wang; PMID 12021260]
35. RCAN1 (Calcipressin-1) inhibits NFATC1 [ACSN, Wang; PMID 19136967]
36. ROCK2 (Rho-associated protein kinase 2) acts on NFATC1 [PhosphoSite; PMID 28920922]
37. YWHAH (14-3-3 protein eta) inhibits NFATC1 [CA1, Cui2007, Wang; PMID 10611249]
38. Signalling regulators without a cited paper, each activates NFATC1: CCL2, CHP1, CHP2, NFATC3, TNFSF11, VEGFA [Wang]; CCN1, EPHB2, HEXIM1, MAPK1, S1PR1, TYMP [KEGG]; EGFR, IGF1R, KRIT1 [Cui2007, Wang]; PPP3CA+PPP3R2, PPP3CB+PPP3R1, PPP3CB+PPP3R2, PPP3CC+PPP3R1, PPP3CC+PPP3R2 [KEGG-MEDICUS]; PPP3R2 [Cui2007, KEGG-MEDICUS, Wang]
39. Signalling regulators without a cited paper, each acts on NFATC1: PRKX, PRKY [HPRD, PhosphoSite, phosphoELM]
40. NFATC1 (Nuclear factor of activated T-cells, cytoplasmic 1) induces transcription of NFATC1 [ExTRI, TFactS; PMID 11423565, 16109714, 18156209, 19564342, 21262800, 21413932, 22457635, 22534504, 24039733]
41. FOS (Protein c-Fos) induces transcription of NFATC1 [ExTRI, KEGG, NTNU.Curated, PAZAR, DoRothEA confidence A; PMID 15073183, 23619911]
42. FOXP3 (Forkhead box protein P3) represses transcription of NFATC1 [ExTRI, GEREDB, HTRIdb, NTNU.Curated; PMID 19564342, 20554955]
43. NFATC2 (Nuclear factor of activated T-cells, cytoplasmic 2) induces transcription of NFATC1 [ExTRI, TFactS; PMID 11786533, 19564342]
44. AR (Androgen receptor) regulates transcription of NFATC1 [HTRIdb; PMID 20610535]
45. LMO2 (Rhombotin-2) induces transcription of NFATC1 [TRRUST; PMID 22517897]
46. MYC (Myc proto-oncogene protein) regulates transcription of NFATC1 [HTRIdb; PMID 18414489]
47. RELA (Transcription factor p65) induces transcription of NFATC1 [ARACNe-GTEx, ExTRI, JASPAR, KEGG, DoRothEA confidence B; PMID 18710934]
48. Transcription factors without a cited paper, each regulates transcription of NFATC1: NFKB2 [ARACNe-GTEx, KEGG, DoRothEA confidence D]
49. hsa-miR-124-3p targets the mRNA of NFATC1 [miRTarBase; PMID 23853098]
50. hsa-miR-143 targets the mRNA of NFATC1 [miRTarBase; PMID 27639060]
51. hsa-miR-145 targets the mRNA of NFATC1 [miRTarBase; PMID 24043548]
52. Small molecules without a cited paper, each acts on NFATC1: 126941, 5865 [CancerDrugsDB]
53. Phosphorylation at Ser117 by IKBKE [PhosphoSite]
54. Phosphorylation at Ser151 by PIM1 [PhosphoSite, SIGNOR; PMID 31730483]; IKBKE [PhosphoSite, SIGNOR; PMID 31730483]
55. Phosphorylation at Ser153 by PIM1 [PhosphoSite, SIGNOR; PMID 31730483]
56. Phosphorylation at Thr154 by PIM1 [PhosphoSite, SIGNOR; PMID 31730483]
57. Phosphorylation at Ser159 by MAPK10 [PhosphoSite]; MAPK14 [PhosphoSite]; MAPK3 [PhosphoSite]
58. Phosphorylation at Ser161 by IKBKE [PhosphoSite, REACH, Sparser; PMID 27346349]
59. Phosphorylation at Ser172 by MAPK10 [PhosphoSite, SIGNOR; PMID 10652349]; MAPK14 [PhosphoSite, SIGNOR; PMID 10652349]; MAPK3 [PhosphoSite, SIGNOR; PMID 10652349]; MAPK8 [PhosphoSite]
60. Phosphorylation at Ser187 by CSNK2A1 [NCI-PID, PhosphoSite; PMID 10652349]
61. Phosphorylation at Ser232 by PRKCA [HPRD, KEA, PhosphoSite, phosphoELM; PMID 9072970]; PRKACA [HPRD, PhosphoSite, phosphoELM]; PRKX [HPRD, PhosphoSite, phosphoELM]; PRKY [HPRD, PhosphoSite, phosphoELM]
62. Phosphorylation at Ser233 by PRKCA [HPRD; PMID 9072970]
63. Phosphorylation at Ser241 by ROCK2 [PhosphoSite]
64. Phosphorylation at Ser245 by PRKACA [NCI-PID, PhosphoSite, SIGNOR; PMID 12351631, 9072970]; PIM1 [PhosphoSite, SIGNOR; PMID 31730483]; PRKCA [HPRD, KEA; PMID 9072970]
65. Phosphorylation at Ser256 by PIM1 [PhosphoSite, SIGNOR; PMID 31730483]; PRKCA [HPRD, KEA, PhosphoSite, phosphoELM; PMID 9072970]; PRKACA [HPRD, PhosphoSite, phosphoELM]; PRKX [HPRD, PhosphoSite, phosphoELM]; PRKY [HPRD, PhosphoSite, phosphoELM]
66. Phosphorylation at Ser257 by PIM1 [PhosphoSite, SIGNOR; PMID 31730483]
67. Phosphorylation at Ser261 by DYRK1A [PhosphoSite, REACH, SIGNOR; PMID 28235034]
68. Phosphorylation at Ser269 by PRKACA [NCI-PID, PhosphoSite, SIGNOR; PMID 12351631, 9072970]; PIM1 [PhosphoSite, SIGNOR; PMID 31730483]; PRKCA [HPRD, KEA; PMID 9072970]
69. Phosphorylation at Ser278 by DYRK1A [PhosphoSite, REACH, SIGNOR; PMID 28235034]; PIM1 [PhosphoSite]
70. Phosphorylation at Ser281 by PRKCA [HPRD, KEA, PhosphoSite, phosphoELM; PMID 12351631]; PRKACA [HPRD, PhosphoSite, phosphoELM]; PRKX [HPRD, PhosphoSite, phosphoELM]; PRKY [HPRD, PhosphoSite, phosphoELM]
71. Phosphorylation at Ser282 by PRKCA [HPRD; PMID 12351631]
72. Phosphorylation at Ser294 by PRKACA [NCI-PID, PhosphoSite, SIGNOR; PMID 12351631, 9072970]; PRKCA [HPRD, KEA, SIGNOR; PMID 12351631]
73. Phosphorylation at Ser324 by IKBKE [PhosphoSite]
74. Phosphorylation at Ser335 by PIM1 [PhosphoSite, SIGNOR; PMID 31730483]
75. Phosphorylation at Thr338 by PIM1 [PhosphoSite, SIGNOR; PMID 31730483]
76. Phosphorylation at Thr339 by PIM1 [PhosphoSite, SIGNOR; PMID 31730483]
77. Phosphorylation at Tyr371 by JAK3 [PhosphoSite, SIGNOR; PMID 23263556]
78. Phosphorylation at Ser403 by DYRK1A [PhosphoSite, REACH, SIGNOR; PMID 28235034]
79. Phosphorylation at Ser409 by DYRK1A [PhosphoSite, REACH, SIGNOR; PMID 28235034]
80. Binding partners, no direction known: CD274 [KEGG]; CD40LG [KEGG]; CDK4 [KEGG]; CTSO [KEGG]; DSC1 [KEGG]; EGR1 [InnateDB, NetPath, Wang; PMID 12560487, 19915002]; EGR2 [KEGG]; EGR4 [InnateDB, Wang; PMID 12560487]; ELSPBP1 [Cui2007, Wang]; GATA3 [KEGG]; GATA4 [Cui2007, Wang]; HIF1A [KEGG]; IL12RB1 [KEGG]; IL17D [KEGG]; IL22 [KEGG]; IL4R [KEGG]; JUN [IntAct, Wang; PMID 25609649]; JUNB [Cui2007, Wang]; MAF [Cui2007, Wang]; MEF2C [Cui2007, Wang]; MT-CO2 [KEGG]; MYH6 [KEGG]; NKX2-5 [Cui2007, Wang]; NPPB [KEGG]; RCN1 [KEGG]; RGS2 [KEGG]; SCYL1 [KEGG]; SETD2 [KEGG]; SLC31A1 [KEGG]; SLC52A2 [KEGG]
81. Binding partners, no direction known: SPI1 [HPRD, NetPath; PMID 15304486]; STAT3 [KEGG]; TBX21 [KEGG]; TERF1 [KEGG]; TGIF1 [KEGG]; TIFA [KEGG]; TRPC6 [KEGG]; UGGT1 [KEGG]

Intercellular roles and location: intracellular
SIGNOR pathways: Focal segmental glomerulosclerosis; Mitochondrial dynamics in T cell exhaustion; T cell activation
NetPath pathways: Receptor activator of nuclear factor kappa-B ligand (RANKL); T Cell Receptor (TCR)